Relations of Homo sapiens MPHOSPH10 in Comparative Toxicogenomics Database, through Pathway Commons

MPHOSPH10 is affected by Arsenic [PMID 25304211]; FR900359 [PMID 37730182]; Vitamin E [PMID 19244175]; all-trans-retinoic acid [PMID 33167477]; atrazine [PMID 22378314, 25929836]; bisphenol A [PMID 30903817]; cobalt dichloride [PMID 19376846]; copper(II) sulfate [PMID 19549813]; cyclosporin A [PMID 20106945]; dicrotophos [PMID 28302478]; disodium selenite [PMID 18175754]; doxorubicin [PMID 29803840]; ivermectin [PMID 32959892]; paracetamol [PMID 22230336]; perfluorooctane-1-sulfonic acid [PMID 27153767]; ribonucleotide; urethane [PMID 28818685].